# Allopregnanolone
Organism: Homo sapiens

Receptors in cell-cell communication lists:
GABRA1 (Gamma-aminobutyric acid receptor subunit alpha-1): listed by MEBOCOST, MetaLinksDB; metabolite receptor; metabolite inhibition
GABRA2 (Gamma-aminobutyric acid receptor subunit alpha-2): listed by MEBOCOST, MetaLinksDB; metabolite receptor; metabolite inhibition
GABRA3 (Gamma-aminobutyric acid receptor subunit alpha-3): listed by MEBOCOST, MetaLinksDB; metabolite receptor; metabolite inhibition
GABRA4 (Gamma-aminobutyric acid receptor subunit alpha-4): listed by MEBOCOST, MetaLinksDB; metabolite receptor; metabolite inhibition
GABRA5 (Gamma-aminobutyric acid receptor subunit alpha-5): listed by MEBOCOST, MetaLinksDB; metabolite receptor; metabolite inhibition
GABRA6 (Gamma-aminobutyric acid receptor subunit alpha-6): listed by MEBOCOST, MetaLinksDB; metabolite receptor; metabolite inhibition